SUB1: innate immunity interactions
Curated in InnateDB. Organism: Homo sapiens.

- CDK2 physically associates with SUB1 (physical association). coimmunoprecipitation, embryonic stem cell line, PMID 21319273